Caption: LCPUFA, long-chain polyunsaturated fatty acid; ALA, alpha-linolenic acid; SA, stearidonic acid; EPA, eicosapentaenoic acid; ETA, eicosatetraenoic acid; DPA, docosapentaenoic acid; DHA, docosahexaenoic acid.
Paper: Role of n-3 long-chain polyunsaturated fatty acids in human nutrition and health: review of recent studies and recommendations. Peter Van Dael. Nutr Res Pract. 2021 Apr;15(2):137-159. PMC8007408, F1
Pathway figure: Role of n-3 long-chain polyunsaturated fatty acids in human nutrition and health: review of recent studies and recommendations
